Cysteine and methionine metabolism in Lactococcus lactis
Subsystem of Koduru2022 - Lactococcus lactis subsp. lactis IL1403 (BioModels MODEL2210190010), a genome-scale metabolic model of Lactococcus lactis. It holds 27 reactions and 16 genes.

1. formylmethionine deformylase (FMETDF), EC 3.5.1.31
   N Formyl L methionine + H2O => Formate + L_Methionine  (cytoplasm)
   Genes: COBRAProtein215

2. methionine adenosyltransferase (METAT), EC 2.5.1.6
   ATP + H2O + L_Methionine => S Adenosyl L methionine + Phosphate + Diphosphate  (cytoplasm)
   Genes: COBRAProtein345

3. homocysteine S methyltransferase (HCYSMT), EC 2.1.1.10
   S Adenosyl L methionine + L_Homocysteine => S Adenosyl L homocysteine + H + L_Methionine  (cytoplasm)
   Genes: COBRAProtein293

4. adenosylhomocysteine nucleosidase (AHCYSNS), EC 3.2.2.9
   S Adenosyl L homocysteine + H2O => Adenine + S Ribosyl L homocysteine  (cytoplasm)
   Genes: COBRAProtein53

5. S-(5-deoxy-D-ribos-5-yl)-L-homocysteine homocysteine-lyase [(4S)-4,5-dihydroxypentan-2,3-dione-forming] (DRHCHCL), EC 4.4.1.21
   S Ribosyl L homocysteine => 4,5-dihydroxy-2,3-pentanedione + L_Homocysteine  (cytoplasm)
   Genes: COBRAProtein548

6. O Acetyl L homoserine acetate lyase adding methanethiol (METACH), EC 4.2.99.10
   O Acetyl L homoserine + Hydrogen_sulfide <=> Acetate + H + L_Homocysteine  (cytoplasm)
   Genes: COBRAProtein344

7. O3-acetyl-L-serine:thiosulfate 2-amino-2-carboxyethyltransferase (reducing, L-cysteine-forming) O3-acetyl-L-serine acetate-lyase (thiosulfate-reducing, L-cysteine-forming) (OASTSCET), EC 2.5.1.49
   O Acetyl L serine + H + Reduced_thioredoxin + Thiosulfate <=> Acetate + L_Cysteine + Sulfite + Oxidized_thioredoxin  (cytoplasm)
   Genes: COBRAProtein344

8. O-acetylhomoserine/O-acetylserine sulfhydrylase (AHSERL), EC 4.2.99.10
   O Acetyl L homoserine + Methanethiol <=> Acetate + H + L_Methionine  (cytoplasm)
   Genes: COBRAProtein344

9. methionine g lyase (METGL), EC 4.4.1.11
   H2O + L_Methionine => 2_Oxobutanoate + Methanethiol + Ammonium  (cytoplasm)
   Genes: COBRAProtein149

10. 5 methyltetrahydropteroyltriglutamate homocysteine S methyltransferase (MTHPTGHMr), EC 2.1.1.14
   5mthglu3 + L_Homocysteine <=> L_Methionine + thglu3  (cytoplasm)
   Genes: COBRAProtein353

11. peptide-methionine (S)-S-oxide reductase (METSOXR2), EC 1.8.4.11
   L-Methionine Sulfoxide + Reduced_thioredoxin <=> H2O + L_Methionine + Oxidized_thioredoxin  (cytoplasm)
   Genes: COBRAProtein597

12. aspartate transaminase (CYSTA), EC 2.6.1.3
   2_Oxoglutarate + L_Cysteine + H <=> L_Glutamate + Mercaptopyruvate  (cytoplasm)
   Genes: COBRAProtein60

13. O succinylhomoserine lyase L cysteine (SHSL1), EC 4.2.99.9
   L_Cysteine + O Succinyl L homoserine => L_Cystathionine + H + Succinate  (cytoplasm)
   Genes: COBRAProtein488

14. cystathionine g lyase (CYSTGL), EC 4.4.1.1
   L_Cystathionine + H2O => 2_Oxobutanoate + L_Cysteine + Ammonium  (cytoplasm)
   Genes: COBRAProtein149

15. O acetylhomoserine lysase L cysteine (SHSL5), EC 4.2.99.9
   O Acetyl L homoserine + L_Cysteine => Acetate + L_Cystathionine + H  (cytoplasm)
   Genes: COBRAProtein488

16. cystathionine b lyase (CYSTL), EC 4.4.1.8
   L_Cystathionine + H2O => L_Homocysteine + Ammonium + Pyruvate  (cytoplasm)
   Genes: COBRAProtein149

17. methionine synthase (METS), EC 2.1.1.13
   5_Methyltetrahydrofolate + L_Homocysteine => H + L_Methionine + 5 6 7 8 Tetrahydrofolate  (cytoplasm)
   Genes: COBRAProtein353 or COBRAProtein354

18. cystathionine beta-synthase (CYSTS), EC 4.2.1.22
   L_Homocysteine + L_Serine <=> L-Cystathionine + H2O  (cytoplasm)
   Genes: COBRAProtein148

19. Tryptophanase L cysteine (TRPAS1), EC 4.4.1.1
   L_Cysteine + H2O => Hydrogen_sulfide + Ammonium + Pyruvate  (cytoplasm)
   Genes: COBRAProtein149

20. cysteine synthase (CYSS), EC 2.5.1.47
   O Acetyl L serine + Hydrogen_sulfide => Acetate + L_Cysteine + H  (cytoplasm)
   Genes: COBRAProtein147 or COBRAProtein148

21. L serine hydro lyase adding hydrogen sulfide L cysteine forming (SHL), EC 4.2.1.22
   L_Cysteine + H2O => Hydrogen_sulfide + L_Serine  (cytoplasm)
   Genes: COBRAProtein148

22. O4-succinyl-L-homoserine:hydrogen sulfide S-(3-amino-3-carboxypropyl)transferase O-succinyl-L-homoserine succinate-lyase (adding hydrogen sulfide) (SHSL2), EC 2.5.1.48
   Hydrogen_sulfide + O Succinyl L homoserine => H + L_Homocysteine + Succinate  (cytoplasm)
   Genes: COBRAProtein488

23. serine O acetyltransferase (SERAT), EC 2.3.1.30
   Acetyl_CoA + L_Serine <=> O Acetyl L serine + Coenzyme_A  (cytoplasm)
   Genes: COBRAProtein482

24. Acetyl CoAL homoserine O acetyltransferase (HSST1), EC 2.3.1.31
   Acetyl_CoA + L_Homoserine <=> O Acetyl L homoserine + Coenzyme_A  (cytoplasm)
   Genes: COBRAProtein305

25. O-acetyl-L-homoserine acetate-lyase (L-homocysteine forming) (METB2), EC 2.5.1.48
   O Acetyl L homoserine + H + Reduced_thioredoxin + Thiosulfate => Acetate + L_Homocysteine + Sulfite + Oxidized_thioredoxin  (cytoplasm)
   Genes: COBRAProtein488

26. homoserine O succinyltransferase (HSST), EC 2.3.1.46
   L_Homoserine + Succinyl_CoA => Coenzyme_A + O Succinyl L homoserine  (cytoplasm)
   Genes: COBRAProtein305

27. O-Succinyl-L-homoserine succinate-lyase (deaminating 2-oxobutanoate-forming) (SHSL4), EC 2.5.1.48
   H2O + O Succinyl L homoserine => 2_Oxobutanoate + H + Ammonium + Succinate  (cytoplasm)
   Genes: COBRAProtein488